A KEGG ortholog group

Reactions catalysed:
5,10-Methylenetetrahydromethanopterin + NADP+ <=> 5,10-Methenyltetrahydromethanopterin + NADPH (R08059)

Pathways:
Methane metabolism (map00680)
Metabolic pathways (map01100)
Microbial metabolism in diverse environments (map01120)
Carbon metabolism (map01200)

Name of this ortholog: methylene-tetrahydromethanopterin dehydrogenase
KEGG ortholog K10714
Symbol: mtdB
EC: 1.5.1.-

References:
Goenrich M et al. Purification and characterization of the methylene tetrahydromethanopterin dehydrogenase MtdB and the methylene tetrahydrofolate dehydrogenase FolD from Hyphomicrobium zavarzinii ZV580. Arch Microbiol 177:299-303 (2002) doi:10.1007/s00203-001-0394-y
